MIBiG BGC0002031: kitasetaline

Organism: Kitasatospora setae KM-6054 (NCBI taxon 452652)
Biosynthetic class: other ('Alkaloid')
Locus: AP010968.1, positions 8040817-8046734
Annotation: completeness unknown, quality questionable.

Compounds
- kitasetaline: C19H19N3O5S, 401.1045 Da; SMILES CC(=O)N[C@@H](CSCCC1=C2C(=CC(=N1)C(=O)O)C3=CC=CC=C3N2)C(=O)O; database ids pubchem:102452748

Genes, in cluster order
- KSE_70630 (BAJ32821.1; 392 aa, - strand): putative cytochrome P450. predicted role: biosynthetic, additional; domains p450
- KSE_70640 (BAJ32822.1; 317 aa, - strand): hypothetical protein
- KSE_70650 (BAJ32823.1; 377 aa, - strand): putative oxidoreductase. predicted role: biosynthetic, additional; domains DAO
- pabB1 (KSE_70660, BAJ32824.1; 478 aa, + strand): putative p-aminobenzoate synthase. predicted role: biosynthetic, additional; EC 2.6.1.85
- pabA (KSE_70670, BAJ32825.1; 192 aa, + strand): putative p-aminobenzoate synthase glutamine amidotransferase. predicted role: biosynthetic, additional; EC 2.6.1.85

References: PMID 30788639